MNXR206543: reaction in the MetaNetX namespace

Reaction: UDP (MNXM1102128) + 4-oxo-9-cis-retinoyl-beta-glucuronide (MNXM1560404) = UDP-alpha-D-glucuronate (MNXM1104890) + 4-oxo-9-cis-retinoate (MNXM163202)
Mass and charge balanced.
Compounds:
- UDP (MNXM1102128; chebi:58223), C9H11N2O12P2, charge -3, SMILES O=C1C=CN([C@@H]2O[C@H](COP(=O)([O-])OP(=O)([O-])[O-])[C@@H](O)[C@H]2O)C(=O)N1
- 4-oxo-9-cis-retinoyl-beta-glucuronide (MNXM1560404; vmhM:CE5757), C26H33O9, charge -1, SMILES CC(C=CC1=C(C)CCC(=O)C1(C)C)=CC=CC(C)=CC(=O)OC1OC(C(=O)[O-])C(O)C(O)C1O
- UDP-alpha-D-glucuronate (MNXM1104890; chebi:58052), C15H19N2O18P2, charge -3, SMILES O=C1C=CN([C@@H]2O[C@H](COP(=O)([O-])OP(=O)([O-])O[C@H]3O[C@H](C(=O)[O-])[C@@H](O)[C@H](O)[C@H]3O)[C@@H](O)[C@H]2O)C(=O)N1
- 4-oxo-9-cis-retinoate (MNXM163202; biggM:CE5653), C20H25O3, charge -1, SMILES CC(C=CC1=C(C)CCC(=O)C1(C)C)=CC=CC(C)=CC(=O)[O-]

The same reaction in each source database:
- VMH RE2151C: UDP-D-glucuronate + 4-oxo-9-cis-retinoate => UDP + 4-oxo-9-cis-retinoyl-beta-glucuronide
- VMH RE2151R: UDP-D-glucuronate + 4-oxo-9-cis-retinoate => UDP + 4-oxo-9-cis-retinoyl-beta-glucuronide
